Receptor: H2-Q7
Organism: Mus musculus
Protein name: H-2 class I histocompatibility antigen, Q7 alpha chain

Ligands in cell-cell communication lists:
Erbb2 (Receptor tyrosine-protein kinase erbB-2): listed by OmniPath ligrecextra; PMID 10593938
Klrd1 (Natural killer cells antigen CD94): listed by OmniPath ligrecextra; PMID 9405670, 16189514, 8046333, 18083576, 18448674, 18332182